NF-kappaB DNA-binding transcription factor complex, p65/c-Rel
Organism: Homo sapiens
Complex Portal accession: CPX-5834
Assembly: Heterodimer

Transcription factor that binds at kappa-B sites in the DNA of it target genes where it acts as a transcriptional activator. Present in almost all cell types and is the endpoint of a series of signal transduction events that are initiated by a vast array of stimuli related to many biological processes such as inflammation, immunity, differentiation, cell growth, tumorigenesis and apoptosis.

Properties: The NF-kappaB family consists of five proteins: p65 (RELA), RelB (RELB), c-Rel (REL), p50 (NFKB1), and p52 (NFKB2). Unlike the other subunits, NFKB1 and NFKB2 are synthesized as precursors (p105 and p100) which are proteolytically cleaved to p50 and p52, respectively. The NF-kappaB subunits, which form homo- and hetero-dimers via RHD domains, are kept inactive in the cytoplasm by inhibitor of kappaB proteins (IkappaB); phosphorylation and degradation of IkappaB through activation of the NF-kappaB signalling pathway leads to the translocation of NF-kappaB dimers into the nucleus.

Gene Ontology: positive regulation of transcription by RNA polymerase II (GO:0045944); NF-kappaB complex (GO:0071159); RNA polymerase II transcription regulatory region sequence-specific DNA binding (GO:0000977)

Components:
RELA (Transcription factor p65, UniProt Q04206), 1 copy
REL (Proto-oncogene c-Rel, UniProt Q04864), 1 copy

Evidence: biological system reconstruction evidence based on inference from background scientific knowledge used in manual assertion (ECO:0005547); intact:EBI-1749476
References: PMID 30205516, PMID 17072323